MNXR181854: aldehyde dehydrogenase [NAD(P)+]

Reaction: 2 H(+) (MNXM1) + dotriacontanoate (MNXM51574) + NADPH (MNXM738702) = dotriacontanal (MNXM51572) + NADP(+) (MNXM5) + H2O (WATER)
Mass and charge balanced.
Compounds:
- H(+) (MNXM1; mnx:PROTON), H, charge 1, SMILES [H+]
- dotriacontanoate (MNXM51574; chebi:76024), C32H63O2, charge -1, SMILES CCCCCCCCCCCCCCCCCCCCCCCCCCCCCCCC(=O)[O-]
- NADPH (MNXM738702; chebi:57783), C21H26N7O17P3, charge -4, SMILES NC(=O)C1=CN([C@@H]2O[C@H](COP(=O)([O-])OP(=O)([O-])OC[C@H]3O[C@@H](N4C=NC5=C4N=CN=C5N)[C@H](OP(=O)([O-])[O-])[C@@H]3O)[C@@H](O)[C@H]2O)C=CC1
- dotriacontanal (MNXM51572; chebi:84950), C32H64O, charge 0, SMILES CCCCCCCCCCCCCCCCCCCCCCCCCCCCCCCC=O
- NADP(+) (MNXM5; chebi:58349), C21H25N7O17P3, charge -3, SMILES NC(=O)C1=CC=C[N+]([C@@H]2O[C@H](COP(=O)([O-])OP(=O)([O-])OC[C@H]3O[C@@H](N4C=NC5=C4N=CN=C5N)[C@H](OP(=O)([O-])[O-])[C@@H]3O)[C@@H](O)[C@H]2O)=C1
- H2O (WATER; mnx:WATER), H2O, charge 0, SMILES [H]O[H]
EC numbers: 1.2.1.5 (aldehyde dehydrogenase [NAD(P)(+)])

The same reaction in each source database:
- ModelSEED rxn36542 (aldehyde dehydrogenase [NAD(P)+]; ALDEHYDE-DEHYDROGENASE-NADORNOP+-RXN.c.metaexp.CPD-7881_CPD-8463_NADP_NADPH; ALDH; aldehyde:NAD(P)+ oxidoreductase): H2O + NADP + dotriacontanal = NADPH + 2 H+ + dotriacontanoate
